Type: protein
Organism: Homo sapiens

Targets:
- [this protein] up-regulates the activity of Cullin4-RBX1-DDB1 (complex) by binding. PMID 30018425
- [this protein] up-regulates the activity of IRS1 by binding. PMID 12242307

Regulator: PHIP
Identifier: Q8WWQ0
Protein name: PH-interacting protein